Text mining of the figure suggests these Homo sapiens genes: TREH, CD8B, CD4, CD8A

Caption: Figure 1. Role of molecular pathway inhibition in tumor host immune interactions. Tumor-host immune interactions within the microenvironment are critical for tumor development and sustained tumor growth. Complex crosstalks between various immune effector cells, antigen-presenting cells and tumor cells yield an integrated outcome toward either antitumor immune activation or tolerance. Oncogenic alterations within molecular pathways in tumor cells as well as therapeutic inhibition of these pathways in tumor cells, along with both on- and off-target effects of targeted drugs in immune cells, interfere with this network, affect functional tumor immune responses, and may be exploited for more effective therapies.
Paper: Immune modulation by molecular cancer targets and targeted therapies. Claudia Rossig. Oncoimmunology. 2012 May 1;1(3):358-360. PMC3382876, F1
Pathway figure: Immune modulation by molecular cancer targets and targeted therapies
